MNXR155384: Cerivastatin uptake by enterocytes

Reaction: Cerivastatin [side 1] = Cerivastatin [side 2]
Mass and charge balanced. Transport between compartments.
Compounds:
- Cerivastatin (MNXM744665; biggM:crvs), C25H31FNNaO5, charge 0, SMILES COCC1=C(C2=CC=C(F)C=C2)C(/C=C/C(O)CC(O)C(=O)O[Na])=C(C(C)C)N=C1C(C)C

The same reaction in each source database:
- BiGG CRVSitr: Cerivastatin [endoplasmic reticulum] = Cerivastatin [cytosol]
- BiGG CRVStu (Cerivastatin uptake by enterocytes): Cerivastatin [cytosol] = Cerivastatin [extracellular]
- BiGG EX_crvs_e (Exchange reaction for cerivastatin in intestinal lumen): Cerivastatin [model boundary] = Cerivastatin [extracellular]
